Relations of Homo sapiens DIRAS2 in Comparative Toxicogenomics Database, through Pathway Commons
This database curates links between chemicals and genes. Its gene-to-gene pairs are inferred by rule, often only because both genes are linked to the same chemical, so the cited papers may not show a direct effect.

DIRAS2 has its expression controlled by NOG [PMID 27188386]; PPARA [PMID 19710929].
DIRAS2 is affected by Arsenic [PMID 36861143]; CGP 52608 [PMID 28238834]; Delta(9)-tetrahydrocannabinol [PMID 29691375]; Resveratrol [PMID 23557933]; S-(1,2-dichlorovinyl)-L-cysteine [PMID 35811015]; aflatoxin B1 [PMID 30157460]; atrazine [PMID 22378314]; benzo[a]pyrene [PMID 22316170, 27901495]; bisphenol A [PMID 31601247]; cyclosporin A [PMID 20106945]; dorsomorphin [PMID 27188386]; fonofos [PMID 22847954]; fulvestrant [PMID 31601247]; parathion [PMID 22847954]; phenylmercury acetate [PMID 27188386]; pirinixic acid [PMID 19710929]; terbufos [PMID 22847954]; valproic acid [PMID 24383497, 26272509, 28001369, 29154799].
DIRAS2 is in a complex with RORA.